HrsM regulon
Desulfovibrio magneticus RS-1, RegPrecise 3

Regulator family: LysR
Regulator locus tag: DMR_12480
Regulog: HrsM - Desulfovibrionales
Regulator type: Transcription factor
Size: 1 genes in 1 operons
Method: comparative genomics reconstruction; positions are relative to the first gene's start codon

Regulated operons:
- hrsM. Site: GATCAGTTTTTTCGATA at -23 (score 5.1). Genes: hrsM (DMR_12480): transcriptional regulator, LysR family.
